Plcl2 (MGI:MGI:1352756)
Organism: Mus musculus
Type: Gene Ontology causal activity model

Annotated activities:
- Plcl2 has GABA receptor binding [PMID 16754670]
- Plcl2 acts causally upstream of or within regulation of synaptic transmission, GABAergic (occurs in hippocampal neuron) [PMID 16754670]
- Plcl2 acts causally upstream of or within obsolete positive regulation of receptor binding (occurs in brain) [PMID 16754670]
- Plcl2 acts causally upstream of or within B cell proliferation involved in immune response [PMID 14517301]
- Plcl2 acts causally upstream of or within negative regulation of B cell receptor signaling pathway [PMID 14517301]
- Plcl2 acts causally upstream of or within B-1a B cell differentiation [PMID 14517301]
- Plcl2 acts causally upstream of or within gamma-aminobutyric acid signaling pathway (occurs in hippocampal neuron) [PMID 16754670]